Tricarboxylic acid cycle in Acetobacter aceti

Class: Carbohydrate metabolism

Sub-pathway: isocitrate from oxaloacetate
Step 1 of 2: Citrate synthase, gene aarA, UniProt P20901, EC 2.3.3.16
  oxaloacetate + acetyl-CoA + H2O = citrate + CoA + H(+) [RHEA:16845]
